Causal activity model. Organism: Danio rerio.

1. activity of vezt [PMID 32788307]
   is causally upstream of or within retrograde axonal transport [PMID 32788307]

Gene products: vezt

Model: enabled by vezt Drer